MAPK signaling pathway (A) in a BRAF inhibitor-sensitive cell showing sites of action of BRAF inhibitors and MEK inhibitors, and (B) after BRAF inhibitor resistance development
Mechanisms of Acquired BRAF Inhibitor Resistance in Melanoma: A Systematic Review. Ilaria Proietti, et al. Cancers (Basel). 2020 Oct;12(10):2801. PMC7600801, F1

The MAPK signaling pathway (A) in a BRAF inhibitor-sensitive cell showing sites of action of BRAF inhibitors and MEK inhibitors, and (B) after BRAF inhibitor resistance development []. Mechanisms of resistance are numbered: (1) upregulation of RTK; (2) BRAF amplification; (3) BRAF alternative splicing; (4) loss of NF1; (6) ERK activation; (7) loss of PTEN; and (8) activation of alternative signaling pathways. BRAF, v-Raf murine sarcoma viral oncogene homolog B; ERK, extracellular signal-regulated kinase; GFR, growth factor receptor; mTOR, mammalian target of rapamycin; NF1, neurofibromin 1; PTEN, phosphatase and tensin homolog; RTK, receptor tyrosine kinase. From Tanda et al. Frontiers in Molecular Biosciences 2020, 7, 154 []. © 2020 Tanda, Vanni, Boutros, Andreotti, Bruno, Ghiorzo and Spagnolo.

Possible Homo sapiens genes, matched automatically to the figure's text: BRAF, NF1, PTEN, MTOR, MDM2, TP53
